iB21_1397: Inorganic Ion Transport and Metabolism
Organism: Escherichia coli BL21(DE3)
116 reactions and 78 genes.

- 2 Aerobactin + FADH2 => 2 Aerobactin minus Fe3 + FAD + 2 Fe2+ + 2 H+ in the cytosol. Aerobactin reductase, no gene assigned.
- Aerobactin minus Fe3 [cytosol] + H+ [periplasm] => Aerobactin minus Fe3 [periplasm] + H+ [cytosol]. Aerobactin secretion (to periplasm), no gene assigned.
- Fe2+ [cytosol] + H+ [periplasm] => Fe2+ [periplasm] + H+ [cytosol]. Iron (Fe+2) transport out via proton antiport (periplasm), encoded by fieF.
- ATP [cytosol] + Fe2+ [periplasm] + H2O [cytosol] => ADP [cytosol] + Fe2+ [cytosol] + H+ [cytosol] + Phosphate [cytosol]. Iron (II) transport via ABC system (periplasm), encoded by feoB.
- Fe2+ [periplasm] + H+ [periplasm] => Fe2+ [cytosol] + H+ [cytosol]. Iron (II) transport in via proton symport (periplasm), encoded by mntH.
- Fe2+ [periplasm] => Fe2+ [cytosol]. Iron (+2) transport in via permease (no H+), encoded by zupT.
- 4 Fe2+ + 4 H+ + O2 => 4 Iron (Fe3+) + 2 H2O in the periplasm. Ferroxidase (EC 1.16.3.1), encoded by cueO.
- ATP [cytosol] + Iron (Fe3+) [periplasm] + H2O [cytosol] => ADP [cytosol] + Iron (Fe3+) [cytosol] + H+ [cytosol] + Phosphate [cytosol]. Iron (III) transport via ABC system (periplasm to cytoplasm) (EC 3.6.3.30), no gene assigned.
- 2 Aerobactin + Reduced FMN => 2 Aerobactin minus Fe3 + 2 Fe2+ + FMN + 2 H+ in the cytosol. Aerobactin reductase, no gene assigned.
- 2 Aerobactin + Reduced riboflavin => 2 Aerobactin minus Fe3 + 2 Fe2+ + 2 H+ + Riboflavin in the cytosol. Aerobactin reductase, no gene assigned.
- Aerobactin minus Fe3 + Iron (Fe3+) => Aerobactin in the extracellular space. Aerobactin Fe-loading reaction (spontaneous), spontaneous (no gene).
- Hydrogen sulfide + 2 O2 => 2 H+ + Sulfate in the cytosol. Hydrogen sulfide oxidation, no gene assigned.
- ATP [cytosol] + H2O [cytosol] + Mercury charged 2 [cytosol] => ADP [cytosol] + H+ [cytosol] + Mercury charged 2 [periplasm] + Phosphate [cytosol]. Mercury (Hg+2) ABC transporter (periplasm), encoded by zntA.
- H+ [periplasm] + Mercury charged 2 [cytosol] => H+ [cytosol] + Mercury charged 2 [periplasm]. Mercury (Hg+2) transport out via proton antiport (periplasm), encoded by fieF.
- ATP [cytosol] + H2O [cytosol] + Molybdate [periplasm] => ADP [cytosol] + H+ [cytosol] + Molybdate [cytosol] + Phosphate [cytosol]. Molybdate transport via ABC system (periplasm) (EC 3.6.3.29), encoded by (cysA and cysU and cysW and sbp) or (cysA and cysP and cysU and cysW).
- Calcium [cytosol] + H+ [periplasm] => Calcium [periplasm] + H+ [cytosol]. Calcium (Ca+2) transport out via proton antiport (periplasm), encoded by chaA.
- Calcium [cytosol] + Sodium [periplasm] <=> Calcium [periplasm] + Sodium [cytosol]. Calcium / sodium antiporter (1:1), encoded by yrbG.
- ATP [cytosol] + Cu+ [cytosol] + H2O [cytosol] => ADP [cytosol] + Cu+ [periplasm] + H+ [cytosol] + Phosphate [cytosol]. Copper (Cu +1) ABC transporter (periplasm) (EC 3.6.3.54), encoded by copA.
- 4 Cu+ + 4 H+ + O2 => 4 Copper + 2 H2O in the periplasm. Cuprous Oxidase (Cu+1) (EC 1.16.3), encoded by cueO.
- Copper [periplasm] => Copper [cytosol]. Copper transport in via permease (no H+), encoded by zupT.
- ATP [cytosol] + Copper [cytosol] + H2O [cytosol] => ADP [cytosol] + Copper [periplasm] + H+ [cytosol] + Phosphate [cytosol]. Copper (Cu+2) ABC transporter (periplasm) (EC 3.6.3.4), encoded by zntA.
- 2 Chloride [periplasm] + H+ [cytosol] => 2 Chloride [cytosol] + H+ [periplasm]. Chloride transport out via proton antiport (2:1) (periplasm), encoded by clcA or clcB.
- Hydrogen cyanide + Thiosulfate => H+ + Sulfite + Thiocyanate in the periplasm. Cyanide sulfurtransferase (periplasmic) (EC 2.8.1.1), encoded by pspE.
- 2 Coprogen + FADH2 => 2 Coprogen unloaded (no Fe(III)) + FAD + 2 Fe2+ + 2 H+ in the cytosol. Coprogen(Fe(III)) reductase, no gene assigned.
- Coprogen unloaded (no Fe(III)) [cytosol] + H+ [periplasm] => Coprogen unloaded (no Fe(III)) [periplasm] + H+ [cytosol]. Coprogen unloaded secretion, no gene assigned.
- Coprogen unloaded (no Fe(III)) [periplasm] + H+ [periplasm] => Coprogen unloaded (no Fe(III)) [extracellular space] + H+ [cytosol]. Coprogen unloaded secretion (extracellular), no gene assigned.
- Coprogen unloaded (no Fe(III)) + Iron (Fe3+) => Coprogen in the extracellular space. Coprogen Fe-loading reaction (spontaneaous), spontaneous (no gene).
- 2 Coprogen + Reduced FMN => 2 Coprogen unloaded (no Fe(III)) + 2 Fe2+ + FMN + 2 H+ in the cytosol. Coprogen(Fe(III)) reductase, no gene assigned.
- 2 Coprogen + Reduced riboflavin => 2 Coprogen unloaded (no Fe(III)) + 2 Fe2+ + 2 H+ + Riboflavin in the cytosol. Coprogen(Fe(III)) reductase, no gene assigned.
- Reduced FMN + Isethionic acid + O2 => FMN + Glycolaldehyde + H2O + H+ + Sulfite in the cytosol. FMNH2-dependent monooxygenase (EC 1.14.14.5), encoded by ssuD.
- Reduced FMN + Methanesulfonate + O2 => Formaldehyde + FMN + H2O + H+ + Sulfite in the cytosol. FMNH2-dependent monooxygenase (methanesulfonate) (EC 1.14.14.34, 1.14.14.5), encoded by ssuD.
- Ethanesulfonate + Reduced FMN + O2 => Acetaldehyde + FMN + H2O + H+ + Sulfite in the cytosol. FMNH2-dependent monooxygenase (ethanesulfonate), encoded by ssuD.
- Butanesulfonate + Reduced FMN + O2 => Butanal + FMN + H2O + H+ + Sulfite in the cytosol. FMNH2-dependent monooxygenase (butanesulfonate) (EC 1.14.14.5), encoded by ssuD.
- Reduced FMN + O2 + Sulfoacetate => FMN + Glyoxylate + H2O + H+ + Sulfite in the cytosol. FMNH2-dependent monooxygenase (sulfoacetate), encoded by ssuD.
- ATP [cytosol] + Fe(III)dicitrate [periplasm] + H2O [cytosol] => ADP [cytosol] + 2 Citrate [cytosol] + Iron (Fe3+) [cytosol] + H+ [cytosol] + Phosphate [cytosol]. Iron transport from ferric-dicitrate via ABC system (periplasm), encoded by fecB and fecC and fecD and fecE.
- ATP [cytosol] + Ferric 2,3-dihydroxybenzoylserine [periplasm] + H2O [cytosol] => ADP [cytosol] + Ferric 2,3-dihydroxybenzoylserine [cytosol] + H+ [cytosol] + Phosphate [cytosol]. Ferric 2,3-dihydroxybenzoylserine transport via ABC system (periplasm), encoded by fepB and fepC and fepD and fepG.
- Ferric 2,3-dihydroxybenzoylserine => 2,3-dihydroxybenzoylserine + Iron (Fe3+) in the cytosol. Release of Fe(III) from ferric 2,3-dihydroxybenzoylserine, no gene assigned.
- ATP [cytosol] + Fe(III)hydroxamate [periplasm] + H2O [cytosol] => ADP [cytosol] + Fe(III)hydroxamate [cytosol] + H+ [cytosol] + Phosphate [cytosol]. Ferric-dicitrate transport via ABC system (periplasm), encoded by fhuB and fhuC and fhuD.
- FADH2 + 2 Fe(III)hydroxamate => FAD + 2 Fe2+ + 2 Fe(III)hydoxamate, unloaded + 2 H+ in the cytosol. Fe(III)hydroxamate reductase, no gene assigned.
- Fe(III)hydoxamate, unloaded [cytosol] + H+ [periplasm] => Fe(III)hydoxamate, unloaded [periplasm] + H+ [cytosol]. Fe(III)hydroxamate unloaded secretion, no gene assigned.
- Fe(III)hydoxamate, unloaded [periplasm] + H+ [periplasm] => Fe(III)hydoxamate, unloaded [extracellular space] + H+ [cytosol]. Fe(III)hydroxamate unloaded secretion (extracellular), no gene assigned.
- Iron (Fe3+) + Fe(III)hydoxamate, unloaded => Fe(III)hydroxamate in the extracellular space. Fe(III) hydroxamate Fe-loading reaction (spontaneaous), spontaneous (no gene).
- 2 Fe(III)hydroxamate + Reduced FMN => 2 Fe2+ + 2 Fe(III)hydoxamate, unloaded + FMN + 2 H+ in the cytosol. Fe(III)hydroxamate reductase, no gene assigned.
- 2 Fe(III)hydroxamate + Reduced riboflavin => 2 Fe2+ + 2 Fe(III)hydoxamate, unloaded + 2 H+ + Riboflavin in the cytosol. Fe(III)hydroxamate reductase, no gene assigned.
- ATP [cytosol] + Ferrichrome [periplasm] + H2O [cytosol] => ADP [cytosol] + Ferrichrome [cytosol] + H+ [cytosol] + Phosphate [cytosol]. Ferrichrome transport via ABC system (periplasm) (EC 3.6.3.34), encoded by fhuB and fhuC and fhuD.
- FADH2 + 2 Ferrichrome => FAD + 2 Fe2+ + 2 Ferrichrome minus Fe(III) + 2 H+ in the cytosol. Ferrichrome reductase, no gene assigned.
- Ferrichrome minus Fe(III) [cytosol] + H+ [periplasm] => Ferrichrome minus Fe(III) [periplasm] + H+ [cytosol]. Ferrichrome (minus Fe) secretion (to periplasm), no gene assigned.
- Ferrichrome minus Fe(III) [periplasm] + H+ [periplasm] => Ferrichrome minus Fe(III) [extracellular space] + H+ [cytosol]. Ferrichrome (minus Fe) secretion (to extracellular), no gene assigned.
- Iron (Fe3+) + Ferrichrome minus Fe(III) => Ferrichrome in the extracellular space. Ferrichrome Fe(III)-loading reaction (spontaneous), spontaneous (no gene).
- 2 Ferrichrome + Reduced FMN => 2 Fe2+ + 2 Ferrichrome minus Fe(III) + FMN + 2 H+ in the cytosol. Ferrichrome reductase, no gene assigned.
- 2 Ferrichrome + Reduced riboflavin => 2 Fe2+ + 2 Ferrichrome minus Fe(III) + 2 H+ + Riboflavin in the cytosol. Ferrichrome reductase, no gene assigned.
- ATP [cytosol] + Fe-enterobactin [periplasm] + H2O [cytosol] => ADP [cytosol] + Fe-enterobactin [cytosol] + H+ [cytosol] + Phosphate [cytosol]. Fe-enterobactin transport via ABC system (periplasm) (EC 3.6.3.34), encoded by fepB and fepC and fepD and fepG.
- Fe-enterobactin + 3 H2O => 3 2,3-dihydroxybenzoylserine + Iron (Fe3+) + 3 H+ in the cytosol. Enterochelin Esterase (Fe containing), encoded by fes.
- FADH2 + 2 Fe-enterobactin => 2 Enterochelin + FAD + 2 Fe2+ + 2 H+ in the cytosol. Fe-enterobactin reduction (Fe(III)-unloading), no gene assigned.
- Enterochelin + 3 H2O => 3 2,3-dihydroxybenzoylserine + 3 H+ in the cytosol. Enterochelin Esterase (EC 3.1.1), encoded by fes.
- Enterochelin + H2O => 2-3-dihydroxybenzoylserine trimer in the cytosol. Enterobactin hydrolase, encoded by fes.
- 2 Fe-enterobactin + Reduced FMN => 2 Enterochelin + 2 Fe2+ + FMN + 2 H+ in the cytosol. Fe-enterobactin reduction (Fe(III)-unloading), no gene assigned.
- 2 Fe-enterobactin + Reduced riboflavin => 2 Enterochelin + 2 Fe2+ + 2 H+ + Riboflavin in the cytosol. Fe-enterobactin reduction (Fe(III)-unloading), no gene assigned.
- Enterochelin [periplasm] + H+ [periplasm] => Enterochelin [extracellular space] + H+ [cytosol]. Enterochelin transport (secretion periplasm), encoded by tolC.
- Enterochelin + Iron (Fe3+) => Fe-enterobactin in the extracellular space. Enterobactin Fe(III) binding (spontaneous), spontaneous (no gene).
- ATP [cytosol] + Generic ferrioxamine-Fe-III [periplasm] + H2O [cytosol] => ADP [cytosol] + Generic ferrioxamine-Fe-III [cytosol] + H+ [cytosol] + Phosphate [cytosol]. Ferroxamine transport via ABC system (periplasm), encoded by fhuB and fhuC and fhuD.
- FADH2 + 2 Generic ferrioxamine-Fe-III => FAD + 2 Fe2+ + 2 Ferroxamine minus Fe(3) + 2 H+ in the cytosol. Ferroxamine reductase, encoded by fhuF.
- Ferroxamine minus Fe(3) [cytosol] + H+ [periplasm] => Ferroxamine minus Fe(3) [periplasm] + H+ [cytosol]. Ferroxamine (minus Fe3) secretion (to periplasm), no gene assigned.
- Ferroxamine minus Fe(3) [periplasm] + H+ [periplasm] => Ferroxamine minus Fe(3) [extracellular space] + H+ [cytosol]. Ferroxamine (minus Fe3) secretion (to extracellular), no gene assigned.
- Iron (Fe3+) + Ferroxamine minus Fe(3) => Generic ferrioxamine-Fe-III in the extracellular space. Ferroxamine Fe3-loading reaction (spontaneous), spontaneous (no gene).
- 2 Generic ferrioxamine-Fe-III + Reduced FMN => 2 Fe2+ + 2 Ferroxamine minus Fe(3) + FMN + 2 H+ in the cytosol. Ferroxamine reductase, encoded by fhuF.
- 2 Generic ferrioxamine-Fe-III + Reduced riboflavin => 2 Fe2+ + 2 Ferroxamine minus Fe(3) + 2 H+ + Riboflavin in the cytosol. Ferroxamine reductase, encoded by fhuF.
- Silver [cytosol] + H+ [extracellular space] => Silver [extracellular space] + H+ [cytosol]. Silver transport out via proton antiport, encoded by cusC and cusF and cusB and cusA.
- Nitrous oxide [periplasm] <=> Nitrous oxide [cytosol]. Nitrious oxide transport (diffusion), spontaneous (no gene).
- 2 H+ [cytosol] + Magnesium [periplasm] <=> 2 H+ [periplasm] + Magnesium [cytosol]. Magnesium (Mg+2) transport in/out via proton antiport (periplasm), no gene assigned.
- Magnesium [periplasm] => Magnesium [cytosol]. Magnesium (+2) transport in via diffusion, encoded by corA.
- ATP [cytosol] + H2O [cytosol] + Magnesium [periplasm] => ADP [cytosol] + H+ [cytosol] + Magnesium [cytosol] + Phosphate [cytosol]. Magnesium (Mg+2) ABC transporter (ubtake, periplasm) (EC 3.6.3.2), encoded by mgtA.
- 3 H+ [periplasm] + 2 Sodium [cytosol] => 3 H+ [cytosol] + 2 Sodium [periplasm]. Sodium proton antiporter (H:NA is 1.5) (periplasm), encoded by nhaB.
- 2 H+ [periplasm] + Sodium [cytosol] => 2 H+ [cytosol] + Sodium [periplasm]. Sodium proton antiporter (H:NA is 2) (periplasm), encoded by nhaA.
- H+ [periplasm] + Sodium [cytosol] => H+ [cytosol] + Sodium [periplasm]. Sodium transport out via proton antiport (cytoplasm to periplasm), encoded by cmr or chaA.
- Ammonium [periplasm] <=> Ammonium [cytosol]. Ammonia reversible transport (periplasm), encoded by amtB (can also be spontaneous).
- Nitric oxide [periplasm] <=> Nitric oxide [cytosol]. NO transport (diffusion), spontaneous (no gene).
- O2 [periplasm] <=> O2 [cytosol]. O2 transport via diffusion (periplasm), spontaneous (no gene).
- H+ [periplasm] + Phosphate [periplasm] <=> H+ [cytosol] + Phosphate [cytosol]. Phosphate reversible transport via symport (periplasm), encoded by pitB or pitA.
- ATP [cytosol] + H2O [cytosol] + Phosphate [periplasm] => ADP [cytosol] + H+ [cytosol] + 2 Phosphate [cytosol]. Phosphate transport via ABC system (uptake, periplasm) (EC 3.6.3.27), encoded by pstA and pstB and pstC and pstS.
- H+ [periplasm] + Selenite [periplasm] => H+ [cytosol] + Selenite [cytosol]. Selenite transport via proton symport (periplasm), encoded by cysA and cysP and cysU and cysW.
- 4 Reduced glutathione + 2 H+ + Selenite => Selenodiglutathione + Oxidized glutathione + 3 H2O in the cytosol. Selenate glutathione reductase, no gene assigned.
- Selenodiglutathione + H+ + NADPH => Glutathiolselenolate + Reduced glutathione + NADP+ in the cytosol. Selenate glutathione reductase II, no gene assigned.
- Glutathiolselenolate + NADPH => Reduced glutathione + NADP+ + Selenide in the cytosol. Selenate glutathione reductase III, no gene assigned.
- Arsenate + 2 Reduced glutathione => Arsenite + Oxidized glutathione + H2O in the cytosol. Arsenate reductase (EC 1.20.4.1), encoded by arsC and grxB.
- Sulfur dioxide [periplasm] <=> Sulfur dioxide [cytosol]. SO2 transport via diffusion (periplasm), spontaneous (no gene).
- H+ [periplasm] + Sulfate [periplasm] => H+ [cytosol] + Sulfate [cytosol]. Sulfate transport in via proton symport (periplasm to cytoplasm), encoded by ychM.
- 2 H+ [periplasm] + Selenate [periplasm] => 2 H+ [cytosol] + Selenate [cytosol]. Selenate transport via proton symport (periplasm), encoded by cysA and cysP and cysU and cysW.
- Menaquinol 8 + Selenate => H2O + Menaquinone 8 + Selenite in the cytosol. Selenate reductase, encoded by ynfE and ynfF and ynfG and ynfH.
- ATP [cytosol] + H2O [cytosol] + Sulfate [periplasm] => ADP [cytosol] + H+ [cytosol] + Phosphate [cytosol] + Sulfate [cytosol]. Sulfate transport via ABC system (periplasm) (EC 3.6.3.25), encoded by (cysA and cysP and cysU and cysW) or (cysA and cysU and cysW and sbp).
- ATP [cytosol] + H2O [cytosol] + Thiosulfate [periplasm] => ADP [cytosol] + H+ [cytosol] + Phosphate [cytosol] + Thiosulfate [cytosol]. Thiosulfate transport via ABC system (periplasm) (EC 3.6.3.25), encoded by (cysA and cysP and cysU and cysW) or (cysA and cysU and cysW and sbp).
- Iron (Fe3+) + Salmochelin-S4 => Salmochelin-S4-Fe-III in the extracellular space. Salmochelin S4 Fe III binding spontaneous, spontaneous (no gene).
- Iron (Fe3+) + Salmochelin-S2 => Salmochelin-S2-Fe-III in the extracellular space. Salmochelin s2 Fe III sequestration, spontaneous (no gene).
- ATP [cytosol] + H2O [cytosol] + Salmochelin-S4-Fe-III [periplasm] => ADP [cytosol] + H+ [cytosol] + Phosphate [cytosol] + Salmochelin-S4-Fe-III [cytosol]. Salmochelin S4 Fe III transport via ABC system periplasm, encoded by fepB and fepC and fepD and fepG.
- ATP [cytosol] + H2O [cytosol] + Salmochelin-S2-Fe-III [periplasm] => ADP [cytosol] + H+ [cytosol] + Phosphate [cytosol] + Salmochelin-S2-Fe-III [cytosol]. Salmochelin s2 Fe III transport via ABC system periplasm, encoded by fepB and fepC and fepD and fepG.
- H+ [periplasm] + Manganese [cytosol] => H+ [cytosol] + Manganese [periplasm]. Manganese (Mn+2) transport out via proton antiport (periplasm), encoded by fieF or zitB.
- Manganese [periplasm] => Manganese [cytosol]. Manganese transport in via permease (no H+), encoded by zupT.
- ATP [cytosol] + Cadmium [cytosol] + H2O [cytosol] => ADP [cytosol] + Cadmium [periplasm] + H+ [cytosol] + Phosphate [cytosol]. Cadmium (Cd+2) ABC transporter (periplasm) (EC 3.6.3.46, 3.6.3.3), encoded by zntA.
- Cadmium [periplasm] => Cadmium [cytosol]. Cadmium (+2) transport in via permease (no H+), encoded by zupT.
- Cadmium [cytosol] + H+ [periplasm] => Cadmium [periplasm] + H+ [cytosol]. Cadmium (Cd+2) transport out via proton antiport (periplasm), encoded by fieF or zitB.
- ATP [cytosol] + Co2+ [cytosol] + H2O [cytosol] => ADP [cytosol] + Co2+ [periplasm] + H+ [cytosol] + Phosphate [cytosol]. Cobalt (Co+2) ABC transporter (periplasm), encoded by zntA.
- Co2+ [periplasm] => Co2+ [cytosol]. Cobalt transport in via permease (no H+), encoded by zupT or corA.
- Co2+ [cytosol] + H+ [periplasm] => Co2+ [periplasm] + H+ [cytosol]. Cobalt (Co+2) transport out via proton antiport (periplasm), encoded by zitB or fieF.
- ATP [cytosol] + H2O [cytosol] + Potassium [periplasm] => ADP [cytosol] + H+ [cytosol] + Potassium [cytosol] + Phosphate [cytosol]. Potassium ABC transporter (periplasm) (EC 3.6.3.10, 3.6.3.12), encoded by kdpA and kdpB and kdpC.
- H+ [periplasm] + Potassium [cytosol] => H+ [cytosol] + Potassium [periplasm]. Potassium transport out via proton antiport (periplasm), encoded by chaA or cmr or kefB or kefC.
- H+ [periplasm] + Potassium [periplasm] => H+ [cytosol] + Potassium [cytosol]. Potassium transport in via proton symport (periplasm), encoded by (sapD and trkA and trkH) or kch or (sapD and trkA and trkG) or kup.
- ATP [cytosol] + H2O [cytosol] + Nickel [cytosol] => ADP [cytosol] + H+ [cytosol] + Nickel [periplasm] + Phosphate [cytosol]. Nickle (Ni+2) ABC transporter (periplasm) (EC 3.6.3.24), encoded by zntA.
- Nickel [periplasm] => Nickel [cytosol]. Nickel (+2) transport in via permease (no H+), encoded by corA.
- H+ [periplasm] + Nickel [cytosol] => H+ [cytosol] + Nickel [periplasm]. Nickle (Ni+2) transport out via proton antiport (periplasm), encoded by fieF or zitB.
- ATP [cytosol] + H2O [cytosol] + Nickel [periplasm] => ADP [cytosol] + H+ [cytosol] + Nickel [cytosol] + Phosphate [cytosol]. Nickel transport via ABC system (uptake, periplasm) (EC 3.6.3.24), encoded by (nikA and nikB and nikC and nikD and nikE) or mgtA.
- H+ [periplasm] + Nitrite [periplasm] <=> H+ [cytosol] + Nitrite [cytosol]. Nitrite transport in via proton symport, reversible (periplasm), encoded by nirC or narK.
- Nitrite [cytosol] + Nitrate [periplasm] => Nitrite [periplasm] + Nitrate [cytosol]. Nitrate transport in via nitrite antiport (periplasm), encoded by narK or narU.
- ATP [cytosol] + H2O [cytosol] + Zinc [cytosol] => ADP [cytosol] + H+ [cytosol] + Phosphate [cytosol] + Zinc [periplasm]. Zinc (Zn+2) ABC transporter, efflux (periplasm) (EC 3.6.3.5), encoded by zntA.
- Zinc [periplasm] => Zinc [cytosol]. Zinc transport in via permease (no H+), encoded by zupT.
- H+ [periplasm] + Zinc [cytosol] => H+ [cytosol] + Zinc [periplasm]. Zinc (Zn+2) transport out via proton antiport (periplasm), encoded by fieF or zitB.
- ATP [cytosol] + H2O [cytosol] + Zinc [periplasm] => ADP [cytosol] + H+ [cytosol] + Phosphate [cytosol] + Zinc [cytosol]. Zinc (Zn+2) transport via ABC system (periplasm) (EC 3.6.3.5), encoded by znuA and znuB and znuC.

Genes: arsC, grxB, fieF, zitB, zupT, zntA, cysA, cysU, cysW, sbp, cysP, chaA, yrbG, cueO, copA, clcA, clcB, pspE, corA, ssuD, fes, feoB, mntH, fecB, fecC, fecD, fecE, fepB, fepC, fepD, fepG, fhuB, fhuC, fhuD, tolC, fhuF, cusC, cusF, cusB, cusA, kdpA, kdpB, kdpC, sapD, trkA, trkH, kch, trkG, kup, cmr, kefB, kefC, mgtA, nhaB, nhaA, amtB, nikA, nikB, nikC, nikD, nikE, nirC, narK, narU, pitB, pitA, pstA, pstB, pstC, pstS, ynfE, ynfF, ynfG, ynfH, ychM, znuA, znuB, znuC